Organism: Homo sapiens

Ligands in cell-cell communication lists:
- SLURP1 (Secreted Ly-6/uPAR-related protein 1): listed by CellChatDB (via LIANA), CellChatDB v2, OmniPath ligrecextra; SLURP signalling; secreted signaling; KEGG: hsa04080
- SLURP2 (Secreted Ly-6/uPAR domain-containing protein 2): listed by CellChatDB (via LIANA), CellChatDB v2, OmniPath ligrecextra; SLURP signalling; secreted signaling; KEGG: hsa04080
- Acetylcholine: listed by MEBOCOST, MetaLinksDB; metabolite receptor; metabolite activation
- Ach (made or released through CHAT+SLC18A3): listed by NeuronChatDB; Neurotransmitter

Receptor: CHRND
Protein name: Acetylcholine receptor subunit delta